MNXR102180: 2-Oxo-4-methyl-3-carboxypentanoate decarboxylation

Reaction: CO2 + 4-methyl-2-oxopentanoate = (2S)-2-isopropyl-3-oxosuccinate + H(+)
Mass and charge balanced.
Compounds:
- CO2 (MNXM13; chebi:16526), CO2, charge 0, SMILES O=C=O
- 4-methyl-2-oxopentanoate (MNXM404; chebi:17865), C6H9O3, charge -1, SMILES CC(C)CC(=O)C(=O)[O-]
- (2S)-2-isopropyl-3-oxosuccinate (MNXM1602; chebi:17214), C7H8O5, charge -2, SMILES CC(C)[C@H](C(=O)[O-])C(=O)C(=O)[O-]
- H(+) (MNXM1; mnx:PROTON), H, charge 1, SMILES [H+]
EC numbers: 1.1.1.85 (3-isopropylmalate dehydrogenase)

The same reaction in each source database:
- BiGG OMCDC (2-Oxo-4-methyl-3-carboxypentanoate decarboxylation): 4-Methyl-2-oxopentanoate + CO2 CO2 = 3-Carboxy-4-methyl-2-oxopentanoate + H+
- BiGG OMCDCm (2 oxo 4 methyl 3 carboxypentanoate decarboxylation): 4-Methyl-2-oxopentanoate + CO2 CO2 = 3-Carboxy-4-methyl-2-oxopentanoate + H+
- KEGG R01652: 4-Methyl-2-oxopentanoate + CO2 <=> (2S)-2-Isopropyl-3-oxosuccinate
- MetaCyc RXN-7800: H+ + (2S)-2-isopropyl-3-oxosuccinate => 4-methyl-2-oxopentanoate + CO2
- Rhea 25078: (2S)-2-isopropyl-3-oxosuccinate + H(+) = 4-methyl-2-oxopentanoate + CO2
- ModelSEED rxn01208 (R01652; 2-Oxo-4-methyl-3-carboxypentanoate decarboxylation; 2-oxo-4-methyl-3-carboxypentanoate decarboxylation): CO2 + 4MOP = H+ + 2-isopropyl-3-oxosuccinate
- ModelSEED rxn30417 (2-oxo-4-methyl-3-carboxypentanoate decarboxylation; 2-Oxo-4-methyl-3-carboxypentanoate decarboxylation; OMCDCm): H+ + 2-isopropyl-3-oxosuccinate = CO2 + 4MOP
- ModelSEED rxn33725 (RXN-7800; 2-Oxo-4-methyl-3-carboxypentanoate decarboxylation; 2-oxo-4-methyl-3-carboxypentanoate decarboxylation; rxn1291_p): H+ + 2-isopropyl-3-oxosuccinate = CO2 + 4MOP
- VMH OMCDC: h + 3-Carboxy-4-methyl-2-oxopentanoate => Carbon dioxide + 4-methyl-2-oxopentanoate
